Drug: Elamipretide (USAN/INN)
KEGG drug D10925

## Properties
* Formula: C32H49N9O5
* Exact mass: 639.3857
* Mol weight: 639.79

## Efficacy
* Mitochondrial protective

## Targets
* Citochondrial cardiolipin

## Comment
* Oligopeptide
* Mitochondrial protective agent to improve cell viability
* Chemical structure group: DG03046
* Product (DG03046): D11542<US>

## Cross-references
* CAS: 736992-21-5
* PubChem: 342581782
* ChEBI: 233331
